Regulon: AzrR regulon
Species: Shewanella halifaxensis HAW-EB4
Database: RegPrecise 3
Biological process: Superoxide stress response
Effector: Paraquat
Regulator family: [Other]
Regulator locus tag: Shal_0940
Regulog: AzrR - Shewanellaceae
Regulator type: Transcription factor
Regulation mode: repressor
Size: 3 genes in 2 operons
Method: comparative genomics reconstruction; positions are relative to the first gene's start codon

Regulated operons:
Operon azrR
  Site: CCTTACAAAACAAAGTAAAG at -92 (score 5.4)
  azrR (Shal_0940): putative transcriptional regulator of azoreductase, AsnC family
Operon azr-SO3586
  Site: CTTTACTTTGTTTTGTAAGG at -65 (score 5.4)
  azr (Shal_0939): NADPH-dependent FMN reductase
  SO3586 (Shal_0938): Glyoxalase family protein
